ardeemin (cpd35524) in ModelSEED biochemistry

formula C26H26N4O2, charge 0, mass 426.517; SMILES C=CC(C)(C)[C@@]12C[C@H]3c4nc5ccccc5c(=O)n4[C@H](C)C(=O)N3C1Nc1ccccc12; InChIKey DNOJISVGBFLJOQ-KEASDZFMSA-N

MetaCyc CPD-16985

Formed in:
- DMAPP + ardeemin FQ => PPi + ardeemin (rxn43555)
Consumed in:
- Acetyl-CoA + ardeemin <=> CoA + 5-N-acetylardeemin (rxn45666)